soppiline B (cpd39337) in ModelSEED biochemistry

formula C24H34O2, charge 0; SMILES C/C=C(\C)CCCCCCC\C=C/C=C/C=C\Cc1cc(O)cc(O)c1; InChIKey IBTUEOUYYLIJLK-LOFTVMHWSA-N

Synonyms: 5-[(2Z,4E,6Z,15E)-15-methylheptadeca-2,4,6,15-tetraen-1-yl]benzene-1,3-diol

ChEBI 167549

Formed in:
- 12 NADPH + S-Adenosyl-L-methionine + Acetyl-CoA + 22 H+ + 11 Malonyl-CoA => 8 H2O + 12 NADP + 12 CoA + 12 CO2 + S-Adenosyl-homocysteine + soppiline B (rxn56204)
Consumed in:
- 3 O2 + soppiline B + 3 reduced [NADPH--hemoprotein reductase] <=> 4 H2O + 4 H+ + soppiline C + 3 oxidized [NADPH--hemoprotein reductase] (rxn56205)